Reaction: NAD+ + Benzene dihydrodiol <-> NADH + H+ + Catechol (SABIO-RK)

Rattus norvegicus: 3alpha-hydroxysteroid dehydrogenase (B-specific) (EC 1.1.1.50). Source: Purification and properties of a 3 alpha-hydroxysteroid dehydrogenase of rat liver cytosol and its inhibition by anti-inflammatory drugs (PMID 6435601).
  NAD+ + Benzene dihydrodiol => Catechol + H+ + NADH; tissue liver; pH 9, 25 °C; concentration(NAD+) 0.0023 M, Vmax/Km(Benzene dihydrodiol) 0.002483 l g^-1 s^-1, concentration(Benzene dihydrodiol) 7.3e-05 to 0.00146 M, Km(Benzene dihydrodiol) 0.001054 ± 0.00028 M, Vmax 2.617e-06 ± 4.167e-07 mol s^-1 g^-1